Synthesis of DNA

Organism: Oryza sativa
Source: Plant Reactome R-OSA-9675868; GO: DNA replication (GO:0006260)

Part of: S phase
Contains the pathways:
- DNA replication Initiation (followed by: DNA strand Elongation)
- DNA strand Elongation (followed by: Maturation)
- Maturation

DNA synthesis occurs in the S phase of the cell cycle and starts with the initiation of DNA replication.
Evidence (PubMed): 12242007, 14756303, 11851910, 14527718, 10798612, 29971074

Members (sub-pathways included) (36): FEN1A, MCM2, MCM3, MCM4, MCM5, MCM7, Os01g0204000, Os01g0248600, Os01g0868300, Os02g0511900, Os02g0511901, Os02g0805200, Os04g0588200, Os05g0143400, Os05g0160800, Os05g0235800, Os05g0358200, Os05g0453900, Os07g0406800, Os08g0274700, Os08g0466050, Os09g0520100, Os10g0489200, Os11g0128400, Os12g0124700, Os12g0242900, POLD1, POLD2, RFC1, RFC2, RFC3, RFC4, RFC5, RPA1C, RPA2C, RPA3